A human gene variant entry

[Variations]
- mutations; OmimVar: 604824

[Networks]
- Hormone/cytokine signaling (nt06325)

[Diseases]
- Familial tumoral calcinosis (H01193)

Name of this variant: KL mutation
KEGG variant 9365v1, Homo sapiens
Type: Loss of function
Gene: KL  klotho precursor

[References]
- Ichikawa S et al. A homozygous missense mutation in human KLOTHO causes severe tumoral calcinosis. J Clin Invest 117:2684-91 (2007) PMID:17710231
